Viral life cycle - HIV-1
KEGG reference pathway map03250
Class: Genetic Information Processing > Information processing in viruses

[Interactions and regulation]
* gp41 binds gp120.
* gp120 binds CCR5 and CD4.
* TRIM5 binds CA.
* vif inhibits APOBEC3.
* nef inhibits SERINC5/SERINC3.
* vpu inhibits BST2.
* vpu binds HGS.
* HGS binds TSG101.
* PR binds tat.
* RT binds NC, vpr, tat, IN, nef and vif.
* PSIP1 binds IN.
* IN binds CA.
* CA binds RANBP2.
* MX inhibits CA.
* SMARCB1 binds IN.
* PPIA binds TRPO3.
* TRPO3 binds CPSF6_7.
* CPSF6_7 binds CA.
* NUP153 binds CA.
* CA binds CPSF6_7.
* CPSF6_7 binds TRPO3.
* TRPO3 binds PPIA.
* rev binds XPO1.
* RAN binds XPO1.
* IN binds nef and PSIP1.
* EP300 binds tat.
* tat binds CDK9 and CCNT.
* CDK9 phosphorylates WHSC2 group (WHSC2, COBRA1, TH1L, RDBP) and SUPT4H1/SUPT5H.
* PCAF binds tat.
* SMARCB1 binds tat.
* MDFIC inhibits tat by binding.
* AFF4 binds CDK9, CCNT, ELL and MLLT1_3.

[Orthologs on the map]
* furin (FURIN, PCSK3, K01349) [EC 3.4.21.75]: human FURIN
* cyclin-dependent kinase 9 (CDK9, K02211) [EC 2.7.11.22, 2.7.11.23]: human CDK9
* peptidyl-prolyl cis-trans isomerase A (cyclophilin A) (PPIA, K03767) [EC 5.2.1.8]: human PPIAL4H, PPIAP40, PPIAP59, PPIA, PPIAL4G, PPIAL4D, PPIAL4A, PPIAL4C, PPIAL4F, PPIAL4E; E. coli ppiA
* C-C chemokine receptor type 5 (CCR5, CD195, K04180): human CCR5
* C-X-C chemokine receptor type 4 (CXCR4, CD184, K04189): human CXCR4
* E1A/CREB-binding protein (EP300, CREBBP, K04498) [EC 2.3.1.48]: human CREBBP, EP300
* histone acetyltransferase (PCAF, KAT2, K06062) [EC 2.3.1.48]: human KAT2A, KAT2B; budding yeast GCN5
* T-cell surface glycoprotein CD4 (CD4, K06454): human CD4
* bone marrow stromal cell antigen 2 (BST2, CD317, K06731): human BST2
* GTP-binding nuclear protein Ran (RAN, K07936): human RAN; budding yeast GSP1, GSP2
* peptidyl-prolyl cis-trans isomerase NIMA-interacting 1 (PIN1, K09578) [EC 5.2.1.8]: human PIN1; budding yeast ESS1
* microtubule-associated protein 1 (MAP1, K10429): human MAP1A, MAP1B, MAP1S
* tripartite motif-containing protein 5 (TRIM5, K10648) [EC 2.3.2.27]: human TRIM5
* SWI/SNF-related matrix-associated actin-dependent regulator of chromatin subfamily B member 1 (SMARCB1, SNF5, K11648): human SMARCB1; budding yeast SNF5
* E3 SUMO-protein ligase RanBP2 (RANBP2, NUP358, K12172) [EC 2.3.2.-]: human RGPD4, RANBP2
* hepatocyte growth factor-regulated tyrosine kinase substrate (HGS, HRS, K12182): human HGS; budding yeast VPS27
* ESCRT-I complex subunit TSG101 (TSG101, STP22, K12183): human TSG101; budding yeast STP22
* charged multivesicular body protein 4A/B (CHMP4A_B, SNF7, K12194): human CHMP4B, CHMP4A, CHMP4C; budding yeast SNF7
* charged multivesicular body protein 6 (CHMP6, VPS20, K12195): human CHMP6; budding yeast VPS20
* vacuolar protein-sorting-associated protein 4 (VPS4, K12196): human VPS4A, VPS4B; budding yeast VPS4
* programmed cell death 6-interacting protein (PDCD6IP, ALIX, K12200): human PDCD6IP; budding yeast RIM20
* exportin-1 (XPO1, CRM1, K14290): human XPO1; budding yeast CRM1
* nuclear pore complex protein Nup153 (NUP153, K14296): human NUP153
* cleavage and polyadenylation specificity factor subunit 6/7 (CPSF6_7, K14398): human CPSF6, CPSF7
* interferon-induced GTP-binding protein Mx (MX, K14754): human MX1, MX2
* transcription elongation factor SPT4 (SUPT4H1, SPT4, K15171): human SUPT4H1; budding yeast SPT4
* transcription elongation factor SPT5 (SUPT5H, SPT5, K15172): human SUPT5H; budding yeast SPT5
* negative elongation factor A (WHSC2, NELFA, K15179): human NELFA
* negative elongation factor B (COBRA1, NELFB, K15180): human NELFB
* negative elongation factor C/D (TH1L, NELFD, K15181): human NELFCD
* negative elongation factor E (RDBP, NELFE, K15182): human NELFE
* RNA polymerase II elongation factor ELL (ELL, K15183): human ELL2, ELL3, ELL
* AF4/FMR2 family member 4 (AFF4, K15185): human AFF4
* YEATS domain-containing protein 1/3 (MLLT1_3, ENL, K15187): human MLLT1, MLLT3
* cyclin T (CCNT, K15188): human CCNT1, CCNT2
* transportin-3 (TRPO3, MTR10, K15436): human TNPO3; budding yeast MTR10
* protein bicaudal D (BICD, K18739): human BICD2, BICD1
* C->U-editing enzyme APOBEC3 (APOBEC3, K18750) [EC 3.5.4.-]: human APOBEC3A_B, APOBEC3D, APOBEC3H, APOBEC3A, APOBEC3F, APOBEC3C, APOBEC3G, APOBEC3B
* HIV protein Tat (tat, K19258)
* HIV envelope glycoprotein gp160 (env, gp160, K19287)
* HIV virus protein R (vpr, K22202)
* deoxynucleoside triphosphate triphosphohydrolase SAMHD1 (SAMHD1, K22544) [EC 3.1.5.-]: human SAMHD1
* HIV protease (PR, K22599) [EC 3.4.23.16, 3.4.23.47]
* HIV-1 protein Vpu (vpu, K22890)
* HIV protein Nef (nef, K22891)
* HIV virion infectivity factor (vif, K22892)
* HIV Gag or Gag-Pol polyprotein (gag, gag-pol, K22951)
* HIV envelope glycoprotein gp120 (gp120, K24266)
* HIV transmembrane fusion protein gp41 (gp41, K24801)
* HIV-1 reverse transcriptase / ribonuclease H (RT, K24802) [EC 2.7.7.49, 2.7.7.7, 3.1.26.13]
* HIV-1 integrase (IN, K24803)
* PC4 and SFRS1-interacting protein (PSIP1, LEDGF, K25057): human PSIP1
* HIV capsid protein (CA, K25306)
* serine incorporator 5 (SERINC5, K25655): human SERINC5
* serine incorporator 3 (SERINC3, K25661): human SERINC3
* fasciculation and elongation protein zeta-1 (FEZ1, K25663): human FEZ1
* HIV-1 nucleocapsid protein (NC, K25664)
* HIV protein Rev (rev, K25665)
* HIV-1 matrix protein (MA, K25666)
* HIV-1 p6-gag (p6gag, K25667)
* MyoD family inhibitor domain-containing protein (MDFIC, K27688): human MDFIC

[Related pathways]
* Nucleocytoplasmic transport (map03013)
* Viral genome structure (map03230)
* Endocytosis (map04144)

[References]
* Li G and De Clercq E. HIV Genome-Wide Protein Associations: a Review of 30 Years of Research. Microbiol Mol Biol Rev 80:679-731 (2016) doi:10.1128/MMBR.00065-15
* Tagliamonte M et al. Conformational HIV-1 envelope on particulate structures: a tool for chemokine coreceptor binding studies. J Transl Med 9 Suppl 1:S1 (2011) doi:10.1186/1479-5876-9-S1-S1
* Novikova M et al. Multiple Roles of HIV-1 Capsid during the Virus Replication Cycle. Virol Sin 34:119-134 (2019) doi:10.1007/s12250-019-00095-3
* Rawle DJ and Harrich D. Toward the "unravelling" of HIV: Host cell factors involved in HIV-1 core uncoating. PLoS Pathog 14:e1007270 (2018) doi:10.1371/journal.ppat.1007270
* Le Sage V et al. Roles of HIV-1 capsid in viral replication and immune evasion. Virus Res 193:116-29 (2014) doi:10.1016/j.virusres.2014.07.010
* Murphy RE and Saad JS. The Interplay between HIV-1 Gag Binding to the Plasma Membrane and Env Incorporation. Viruses 12:548 (2020) doi:10.3390/v12050548
* He N and Zhou Q. New insights into the control of HIV-1 transcription: when Tat meets the 7SK snRNP and super elongation complex (SEC). J Neuroimmune Pharmacol 6:260-8 (2011) doi:10.1007/s11481-011-9267-6
* Pincetic A and Leis J. The Mechanism of Budding of Retroviruses From Cell Membranes. Adv Virol 2009:6239691-6239699 (2009) doi:10.1155/2009/623969
* Kleinpeter AB and Freed EO. HIV-1 Maturation: Lessons Learned from Inhibitors. Viruses 12:940 (2020) doi:10.3390/v12090940
* Young TM et al. The human I-mfa domain-containing protein, HIC, interacts with cyclin T1 and modulates P-TEFb-dependent transcription. Mol Cell Biol 23:6373-84 (2003) doi:10.1128/MCB.23.18.6373-6384.2003
* PubMed ids linked to this entry: 12944466, 19865606, 21284899, 21360054, 25036886, 27357278, 30286189, 31028522, 32429351, 32858867
